CINP (Homo sapiens): relations recorded in Comparative Toxicogenomics Database
Pathway Commons computed the links between genes from records about chemicals. Many just mean that two genes share a chemical or a treatment in the cited papers.

CINP has its expression controlled by INS [PMID 28628672]; PPARA [PMID 19710929].
CINP is affected by 3-isobutyl-1-methyl-7H-xanthine [PMID 28628672]; 4,4'-sulfonyldiphenol [PMID 28628672]; Arsenic [PMID 25304211]; bisphenol A [PMID 31601247]; carbamazepine [PMID 25979313]; copper(II) sulfate [PMID 19549813]; dexamethasone [PMID 28628672]; diazinon [PMID 22964155]; doxorubicin [PMID 29803840]; indometacin [PMID 28628672]; pirinixic acid [PMID 19710929]; valproic acid [PMID 25979313, 27188386]; vanadyl sulfate [PMID 16330358].